Indole alkaloid biosynthesis (KEGG pathway; reactions matched in BKMS-react)

1. strictosidine + H2O = D-glucose + strictosidine aglycone
   enzyme: 3alpha(S)-strictosidine beta-glucosidase (EC 3.2.1.105); raucaffricine beta-glucosidase (EC 3.2.1.125)
   note: natural substrates
   ids: KEGG R03820; MetaCyc STRICTOSIDINE-BETA-GLUCOSIDASE-RXN; BRENDA BR15979
2. 10-deoxysarpagine + NADP+ = vellosimine + NADPH + H+
   enzyme: vellosimine dehydrogenase (EC 1.1.1.273)
   note: natural substrates
   ids: KEGG R05827; MetaCyc 1.1.1.273-RXN; BRENDA BR40502
3. 10-deoxysarpagine + [reduced NADPH-hemoprotein reductase] + O2 = sarpagine + [oxidized NADPH-hemoprotein reductase] + H2O
   enzyme: deoxysarpagine hydroxylase (EC 1.14.14.136)
   note: natural substrates, generic, protein
   ids: KEGG R05828; BRENDA BR48709
4. deacetoxyvindoline + 2-oxoglutarate + O2 = deacetylvindoline + succinate + CO2
   enzyme: deacetoxyvindoline 4-hydroxylase (EC 1.14.11.20)
   note: natural substrates
   ids: KEGG R05857; MetaCyc 1.14.11.20-RXN; BRENDA BR40516
5. 17-O-acetylnorajmaline + NADP+ = 1,2-dihydrovomilenine + NADPH + H+
   enzyme: 1,2-dihydrovomilenine reductase (EC 1.3.1.73)
   note: 1,2-dihydrovomilenine reductase; natural substrates
   ids: KEGG R05879; MetaCyc 1.3.1.73-RXN; BRENDA BR40540
6. 17-O-acetylnorajmaline + H2O = norajmaline + acetate
   enzyme: acetylajmaline esterase (EC 3.1.1.80)
   note: natural substrates
   ids: KEGG R05880; MetaCyc RXN-8220; BRENDA BR48752
7. S-adenosyl-L-methionine + 16-hydroxytabersonine = S-adenosyl-L-homocysteine + 16-methoxytabersonine
   enzyme: tabersonine 16-O-methyltransferase (EC 2.1.1.94)
   note: Ref:1. J Plant Physiol 1986; 125: 147-156; natural substrates
   ids: KEGG R05885; MetaCyc 2.1.1.94-RXN; BRENDA BR43933
8. S-adenosyl-L-methionine + 3-hydroxy-16-methoxy-2,3-dihydrotabersonine = S-adenosyl-L-homocysteine + deacetoxyvindoline
   enzyme: 3-hydroxy-16-methoxy-2,3-dihydrotabersonine N-methyltransferase (EC 2.1.1.99)
   note: irreversible   Ref:1. DEVLIN Biochemistry 5th, p.805; natural substrates
   ids: KEGG R04013; MetaCyc 2.1.1.99-RXN; BRENDA BR43938
9. Norajmaline + S-Adenosyl-L-methionine <=> Ajmaline + S-Adenosyl-L-homocysteine
   enzyme: no enzyme assigned;  (EC 2.1.1.M48)
   note: enzyme not yet characterized; natural substrates
   ids: KEGG R05881; MetaCyc RXN-8221
10. acetyl-CoA + deacetylvindoline = CoA + vindoline
   enzyme: deacetylvindoline O-acetyltransferase (EC 2.3.1.107)
   note: natural substrates
   ids: KEGG R03230; MetaCyc 2.3.1.107-RXN; SABIO-RK 3056; BRENDA BR43971
11. acetyl-CoA + 16-epivellosimine = CoA + vinorine
   enzyme: vinorine synthase (EC 2.3.1.160)
   note: natural substrates
   ids: KEGG R05876; MetaCyc 2.3.1.160-RXN; BRENDA BR44010
12. Minovincinine + Acetyl-CoA <=> Echitovenine + CoA
   enzyme: no enzyme assigned
   note: Minovincinine-19-hydroxy-O-acetyltransferase(MAT), Acetyl CoA-   dependent; natural substrates
   ids: KEGG R05870
13. UDP-glucose + vomilenine = UDP + raucaffricine
   enzyme: vomilenine glucosyltransferase (EC 2.4.1.219)
   note: natural substrates
   ids: KEGG R05882; MetaCyc 2.4.1.219-RXN; BRENDA BR44195
14. dimethylallyl diphosphate + L-tryptophan = diphosphate + 4-(3-methylbut-2-enyl)-L-tryptophan
   enzyme: 4-dimethylallyltryptophan synthase (EC 2.5.1.34)
   note: natural substrates
   ids: KEGG R01657,R02943; MetaCyc TRYPTOPHAN-DIMETHYLALLYLTRANSFERASE-RXN; SABIO-RK 1792; BRENDA BR47466
15. L-tryptophan = tryptamine + CO2
   enzyme: L-tryptophan decarboxylase (EC 4.1.1.105); aromatic-L-amino-acid decarboxylase (EC 4.1.1.28) [Homo sapiens DDC; Mus musculus Ddc]; phenylalanine decarboxylase (EC 4.1.1.53)
   note: natural substrates
   ids: KEGG R00685; MetaCyc AROMATIC-L-AMINO-ACID-DECARBOXYLASE-RXN; SABIO-RK 1065; BRENDA BR52265
16. 3-alpha(S)-strictosidine + H2O = tryptamine + secologanin
   enzyme: strictosidine synthase (EC 4.3.3.2)
   note: natural substrates
   ids: KEGG R03738; MetaCyc STRICTOSIDINE-SYNTHASE-RXN; BRENDA BR48360
17. 3-alpha(S)-Strictosidine <=> Strychnine
   enzyme: no enzyme assigned
   note: multi-step reaction   incomplete reaction   possibly intermediate (geissoschizine [CPD:C02151], see R03820+R05844+R05845+R05824+R03860); natural substrates, multi-step reaction
   ids: KEGG R08495
18. 17-O-acetylajmaline + H2O = ajmaline + acetate
   enzyme: acetylajmaline esterase (EC 3.1.1.80)
   note: natural substrates
   ids: KEGG R07513; MetaCyc RXN-8222; BRENDA BR48751
19. ATP + psilocin = ADP + psilocybin
   enzyme: 4-hydroxytryptamine kinase (EC 2.7.1.222)
   note: natural substrates
   ids: KEGG R08480; MetaCyc RXN-19125; BRENDA BS442314
20. tabersonine + [reduced NADPH-hemoprotein reductase] + O2 = 16-hydroxytabersonine + [oxidized NADPH-hemoprotein reductase] + H2O
   enzyme: tabersonine 16-hydroxylase (EC 1.14.14.103)
   note: natural substrates, generic, protein
   ids: KEGG R05855; BRENDA BR40411
21. vinorine + [reduced NADPH-hemoprotein reductase] + O2 = vomilenine + [oxidized NADPH-hemoprotein reductase] + H2O
   enzyme: vinorine hydroxylase (EC 1.14.14.104)
   note: natural substrates, generic, protein
   ids: KEGG R05877; BRENDA BR40519
22. geissoschizine + NADP+ = 4,21-dehydrogeissoschizine + NADPH
   enzyme: geissoschizine dehydrogenase (EC 1.3.1.36)
   note: natural substrates
   ids: KEGG R03860; BRENDA BS258520
23. Geissoschizine + [Reduced NADPH---hemoprotein reductase] + Oxygen <=> Polyneuridine aldehyde + [Oxidized NADPH---hemoprotein reductase] + 2 H2O
   enzyme:  (EC 1.14.14)
   note: sarpagan bridge enzyme; natural substrates, generic, protein
   ids: KEGG R05829
24. Ajmalicine + [Reduced NADPH---hemoprotein reductase] + Oxygen <=> Serpentine + [Oxidized NADPH---hemoprotein reductase] + 2 H2O + 2 H+
   enzyme:  (EC 1.14.14)
   note: alstonine synthase; natural substrates, generic, protein
   ids: KEGG R05849
25. Tabersonine + NADPH + H+ + Oxygen <=> Lochnericine + NADP+ + H2O
   enzyme: no enzyme assigned
   note: Tabersonine 6,7-epoxidase, cytochrome P-450, NADPH, O2; natural substrates
   ids: KEGG R05866
26. Strictosidine aglycone <=> Dialdehyde
   enzyme:  (EC SPONTANEOUS)
   note: spontaneous(following EC3.2.1.105 or R03820 reaction)   Ref:1. J Biol Chem. 2000;275(5):3051-3056; natural substrates
   ids: KEGG R05844
27. 1,2-dihydrovomilenine + NADP+ = vomilenine + NADPH + H+
   enzyme: vomilenine reductase (EC 1.5.1.32)
   note: natural substrates
   ids: KEGG R05878; MetaCyc 1.5.1.32-RXN; BRENDA BR40354
28. Vindoline + Catharanthine <=> 3',4'-Anhydrovinblastine
   enzyme: no enzyme assigned
   note: unclear reaction, AVLB synthase, H2O2-dependent enzyme; natural substrates
   ids: KEGG R05858
29. raucaffricine + H2O = D-glucose + vomilenine
   enzyme: raucaffricine beta-glucosidase (EC 3.2.1.125)
   note: natural substrates
   ids: KEGG R03703; MetaCyc RAUCAFFRICINE-BETA-GLUCOSIDASE-RXN; BRENDA BR48190
30. Tryptamine <=> Physostigmine
   enzyme: no enzyme assigned
   note: multi-step reaction   incomplete reaction; natural substrates, multi-step reaction
   ids: KEGG R08481
31. Tryptamine <=> Harman
   enzyme: no enzyme assigned
   note: multi-step reaction   incomplete reaction; natural substrates, multi-step reaction
   ids: KEGG R08482
32. Tryptamine <=> Calligonine
   enzyme: no enzyme assigned
   note: incomplete reaction; natural substrates
   ids: KEGG R08483
33. Tryptamine <=> Harmaline
   enzyme: no enzyme assigned
   note: multi-step reaction   incomplete reaction; natural substrates, multi-step reaction
   ids: KEGG R08484
34. 4,21-Dehydrogeissoschizine <=> Cathenamine
   enzyme:  (EC SPONTANEOUS)
   note: spontaneous(following EC3.2.1.105 or R03820+R05844+R05845+R05824   reaction)   Ref:1. J Biol Chem. 2000;275(5):3051-3056; natural substrates
   ids: KEGG R05846; MetaCyc RXN-19979
35. 4,21-Dehydrogeissoschizine <=> Stemmadenine
   enzyme: no enzyme assigned
   note: unclear reaction; natural substrates
   ids: KEGG R05852
36. 4,21-Dehydrogeissoschizine <=> 19-epi-Cathenamine
   enzyme: no enzyme assigned
   note: natural substrates
   ids: KEGG R05873
37. polyneuridine aldehyde + H2O = 16-epivellosimine + CO2 + methanol
   enzyme: polyneuridine-aldehyde esterase (EC 3.1.1.78)
   note: natural substrates, generic, polymer
   ids: KEGG R05825; MetaCyc 3.1.1.78-RXN; BRENDA BR47579
38. Lochnericine <=> Horhammericine
   enzyme: no enzyme assigned
   note: unclear reaction, 19-Hydroxylase; natural substrates
   ids: KEGG R05867
39. Dialdehyde + H+ <=> 4,21-Dehydrocorynantheine aldehyde + H2O
   enzyme:  (EC SPONTANEOUS)
   note: spontaneous(following EC3.2.1.105 or R03820+R05844 reaction)   Ref:1. Biochemistry 1983; 22: 3448-3452; natural substrates
   ids: KEGG R05845
40. 3',4'-Anhydrovinblastine <=> Vinblastine
   enzyme: no enzyme assigned
   note: unclear reaction; natural substrates
   ids: KEGG R05859
41. Harmaline <=> Harmine
   enzyme:  (EC 1.3)
   note: incomplete reaction (unidentified acceptor); natural substrates
   ids: KEGG R08485
42. Harmaline <=> Tetrahydroharmine
   enzyme:  (EC 1.5)
   note: incomplete reaction (unidentified donor); natural substrates
   ids: KEGG R08486
43. Cathenamine + NADPH + H+ <=> Ajmalicine + NADP+
   enzyme: no enzyme assigned
   note: cathenamine reductase; natural substrates
   ids: KEGG R05847
44. Cathenamine + NADPH + H+ <=> Tetrahydroalstonine + NADP+
   enzyme: no enzyme assigned
   note: cathenamine reductase; natural substrates
   ids: KEGG R05848
45. Stemmadenine <=> Tabersonine
   enzyme: no enzyme assigned
   note: unclear reaction; natural substrates
   ids: KEGG R05853
46. Stemmadenine <=> Catharanthine
   enzyme: no enzyme assigned
   note: unclear reaction; natural substrates
   ids: KEGG R05854
47. 19-epi-Cathenamine + NADPH + H+ <=> 19-epi-Ajmalicine + NADP+
   enzyme: no enzyme assigned
   note: cathenamine reductase; natural substrates
   ids: KEGG R05874
48. 16-Epivellosimine <=> Vellosimine
   enzyme:  (EC SPONTANEOUS)
   note: spontaneous; natural substrates
   ids: KEGG R05826; MetaCyc RXN-8225
49. 4,21-Dehydrocorynantheine aldehyde <=> 4,21-Dehydrogeissoschizine
   enzyme:  (EC SPONTANEOUS)
   note: spontaneous(following EC3.2.1.105 or R03820+R05844+R05845 reaction)   Ref:1. Biochemistry 1983; 22: 3448-3452; natural substrates
   ids: KEGG R05824
50. Vinblastine <=> Vincristine
   enzyme: no enzyme assigned
   note: unclear reaction; natural substrates
   ids: KEGG R05860
51. Tabersonine <=> Horhammericine
   enzyme: no enzyme assigned
   note: unclear reaction; natural substrates
   ids: KEGG R05868
52. Tabersonine <=> Minovincinine
   enzyme: no enzyme assigned
   note: unclear reaction, 19-Hydroxylase; natural substrates
   ids: KEGG R05869
53. Tabersonine <=> 19-Hydroxytabersonine
   enzyme: no enzyme assigned
   note: unclear reaction; natural substrates
   ids: KEGG R05872
54. Tabersonine <=> Lochnerinine
   enzyme: no enzyme assigned
   note: unclear reaction; natural substrates
   ids: KEGG R05886
55. 19-Hydroxytabersonine <=> Horhammericine
   enzyme: no enzyme assigned
   note: unclear reaction; natural substrates
   ids: KEGG R05871
Gene names in square brackets are Swiss-Prot proteins with that EC number.